SynGO synapse annotation of Dtnbp1
GO-CAM causal activity model. Organism: Mus musculus.
Rationale: By tissue fractionation of mouse whole brain [Fig2] or human post mortem hippocampus [Fig3], DTNBP1 (Dysbindin-1) is found concentrated in the synaptosome and synaptic vesicle fractions, with little protein in the PSD fraction. Immuno-EM (qualitative) confirmed postsynaptic density localisation in the dentate gyrus hilus [Fig6B & D] mossy fiber synapse [Fig7] and in the CA1 area of mouse [Fig8D & E].. Experimental description: Mouse, macaque and human material is used, as specified in figure legends: Fig2: mouse, Fig3 human, Fig6 mouse, Fig 7 mouse, Fig8A macaque, Fig8B-E mouse. All endogenous protein. 19/6/2017 Pim - A wealth of species is used in this paper. I have selected *mouse* as annotated species because biochem data and EM data are both available for this species.

Annotated activities:
1. activity of Dtnbp1 [cell fractionation, electron microscopy, immunodetection assay: PMID 16980328]
   occurs in: postsynaptic density (part of hippocampal formation) [PMID 16980328]
2. activity of Dtnbp1 [cell fractionation, electron microscopy, immunodetection assay: PMID 16980328]
   occurs in: postsynaptic density (part of hippocampal mossy fiber to CA3 synapse) [PMID 16980328]
3. activity of Dtnbp1 [cell fractionation, electron microscopy, immunodetection assay: PMID 16980328]
   occurs in: postsynaptic density (part of Schaffer collateral - CA1 synapse) [PMID 16980328]

Gene products: Dtnbp1